L-histidine biosynthesis in Oceanobacillus iheyensis (strain DSM 14371 / CIP 107618 / JCM 11309 / KCTC 3954 / HTE831)

Class: Amino-acid biosynthesis

Sub-pathway: L-histidine from 5-phospho-alpha-D-ribose 1-diphosphate
Step 1 of 9: ATP phosphoribosyltransferase, gene hisG (OB0552), UniProt Q8ESR7, EC 2.4.2.17
  1-(5-phospho-beta-D-ribosyl)-ATP + diphosphate = 5-phospho-alpha-D-ribose 1-diphosphate + ATP [RHEA:18473]
  Location: Cytoplasm
  Evidence for the pathway: by sequence model
Step 1 of 9: ATP phosphoribosyltransferase regulatory subunit, gene hisZ (OB0553), UniProt Q8CXM7
  Location: Cytoplasm
  Function: Required for the first step of histidine biosynthesis. May allow the feedback regulation of ATP phosphoribosyltransferase activity by histidine.
  Evidence for the pathway: by sequence model
Step 2 of 9: Histidine biosynthesis bifunctional protein HisIE, gene hisI (OB0546), UniProt Q8CXM8, EC 3.5.4.19, 3.6.1.31
  1-(5-phospho-beta-D-ribosyl)-ATP + H2O = 1-(5-phospho-beta-D-ribosyl)-5'-AMP + diphosphate + H(+) [RHEA:22828]
  1-(5-phospho-beta-D-ribosyl)-5'-AMP + H2O = 1-(5-phospho-beta-D-ribosyl)-5-[(5-phospho-beta-D-ribosylamino)methylideneamino]imidazole-4-carboxamide [RHEA:20049]
  Location: Cytoplasm
  Evidence for the pathway: by sequence model
Step 3 of 9: Histidine biosynthesis bifunctional protein HisIE, gene hisI (OB0546), UniProt Q8CXM8, EC 3.5.4.19, 3.6.1.31
  1-(5-phospho-beta-D-ribosyl)-ATP + H2O = 1-(5-phospho-beta-D-ribosyl)-5'-AMP + diphosphate + H(+) [RHEA:22828]
  1-(5-phospho-beta-D-ribosyl)-5'-AMP + H2O = 1-(5-phospho-beta-D-ribosyl)-5-[(5-phospho-beta-D-ribosylamino)methylideneamino]imidazole-4-carboxamide [RHEA:20049]
  Location: Cytoplasm
  Evidence for the pathway: by sequence model
Step 4 of 9: 1-(5-phosphoribosyl)-5-[(5-phosphoribosylamino)methylideneamino] imidazole-4-carboxamide isomerase, gene hisA (OB0548), UniProt Q8ESS1, EC 5.3.1.16
  1-(5-phospho-beta-D-ribosyl)-5-[(5-phospho-beta-D-ribosylamino)methylideneamino]imidazole-4-carboxamide = 5-[(5-phospho-1-deoxy-D-ribulos-1-ylimino)methylamino]-1-(5-phospho-beta-D-ribosyl)imidazole-4-carboxamide [RHEA:15469]
  Location: Cytoplasm
  Evidence for the pathway: by sequence model
Step 5 of 9: Imidazole glycerol phosphate synthase subunit HisF, gene hisF (OB0547), UniProt Q8ESS2, EC 4.3.2.10
  5-[(5-phospho-1-deoxy-D-ribulos-1-ylimino)methylamino]-1-(5-phospho-beta-D-ribosyl)imidazole-4-carboxamide + L-glutamine = D-erythro-1-(imidazol-4-yl)glycerol 3-phosphate + 5-amino-1-(5-phospho-beta-D-ribosyl)imidazole-4-carboxamide + L-glutamate + H(+) [RHEA:24793]
  Location: Cytoplasm
  Function: IGPS catalyzes the conversion of PRFAR and glutamine to IGP, AICAR and glutamate. The HisF subunit catalyzes the cyclization activity that produces IGP and AICAR from PRFAR using the ammonia provided by the HisH subunit.
  Evidence for the pathway: by sequence model
Step 5 of 9: Imidazole glycerol phosphate synthase subunit HisH, gene hisH (OB0549), UniProt Q8ESS0, EC 4.3.2.10, 3.5.1.2
  5-[(5-phospho-1-deoxy-D-ribulos-1-ylimino)methylamino]-1-(5-phospho-beta-D-ribosyl)imidazole-4-carboxamide + L-glutamine = D-erythro-1-(imidazol-4-yl)glycerol 3-phosphate + 5-amino-1-(5-phospho-beta-D-ribosyl)imidazole-4-carboxamide + L-glutamate + H(+) [RHEA:24793]
  L-glutamine + H2O = L-glutamate + NH4(+) [RHEA:15889]
  Location: Cytoplasm
  Function: IGPS catalyzes the conversion of PRFAR and glutamine to IGP, AICAR and glutamate. The HisH subunit catalyzes the hydrolysis of glutamine to glutamate and ammonia as part of the synthesis of IGP and AICAR. The resulting ammonia molecule is channeled to the active site of HisF.
  Evidence for the pathway: by sequence model
Step 6 of 9: Imidazoleglycerol-phosphate dehydratase, gene hisB (OB0550), UniProt Q8ESR9, EC 4.2.1.19
  D-erythro-1-(imidazol-4-yl)glycerol 3-phosphate = 3-(imidazol-4-yl)-2-oxopropyl phosphate + H2O [RHEA:11040]
  Location: Cytoplasm
  Evidence for the pathway: by sequence model
Step 7 of 9: Histidinol-phosphate aminotransferase 1, gene hisC1 (OB0545), UniProt Q8ESS3, EC 2.6.1.9
  L-histidinol phosphate + 2-oxoglutarate = 3-(imidazol-4-yl)-2-oxopropyl phosphate + L-glutamate [RHEA:23744]
  Cofactors: pyridoxal 5'-phosphate
Step 7 of 9: Histidinol-phosphate aminotransferase 2, gene hisC2 (OB1782), UniProt Q8EQB9, EC 2.6.1.9
  L-histidinol phosphate + 2-oxoglutarate = 3-(imidazol-4-yl)-2-oxopropyl phosphate + L-glutamate [RHEA:23744]
  Cofactors: pyridoxal 5'-phosphate
Step 9 of 9: Histidinol dehydrogenase, gene hisD (OB0551), UniProt Q8ESR8, EC 1.1.1.23
  L-histidinol + 2 NAD(+) + H2O = L-histidine + 2 NADH + 3 H(+) [RHEA:20641]
  Cofactors: Zn(2+)
  Evidence for the pathway: by sequence model
